# autophagy-related protein 19/34
KEGG ortholog K21997
Symbol: ATG19_34

Functional classification:
* KEGG Orthology (KO) > Brite Hierarchies > Protein families: genetic information processing > Membrane trafficking
* Membrane trafficking > Autophagy > Cytoplasm to vacuolar targeting (CVT) pathway > Cargo receptors

Genes in model organisms:
* Saccharomyces cerevisiae (budding yeast): ATG19, ATG34

References:
* Leber R et al. Yol082p, a novel CVT protein involved in the selective targeting of aminopeptidase I to the yeast vacuole. J Biol Chem 276:29210-7 (2001) doi:10.1074/jbc.M101438200
* Watanabe Y et al. Selective transport of alpha-mannosidase by autophagic pathways: structural basis for cargo recognition by Atg19 and Atg34. J Biol Chem 285:30026-33 (2010) doi:10.1074/jbc.M110.143545
